Protein complexes predicted from mass spectrometry experiments, hu.MAP 3.0, confidence level 6 of 6 (1 is the highest)
Organism: Homo sapiens
Each line gives the genes, then the name.

OR10H2, SLC43A1, IL10RB, DCST1, KCNT2, ANO5, PIGQ, ANO10, MARCHF4 -> Complex 12160.1
CTSA, KHK, RORC -> Complex 12161.1
TNFRSF10C, SLC29A2, TMEM47, TMEM175 -> Complex 12162.1
PDIA5, MYDGF, CNPY2 -> Complex 12163.1
FAM107A, ANKRD49, ARFGAP3, FKBPL -> Complex 12164.1
GLUL, TCHP, A1CF -> Complex 12165.1
OR8B8, ISG20L2, PPAN -> Complex 12166.1
CPE, TAFA2 -> Complex 12167.1
CNN1, RNF150 -> Complex 12168.1
EYA4, SIX1, SIX5, EYA1 -> Complex 12169.1
COX7A2L, OPLAH, UQCRQ, LAT, MT-CYB, MT-CO1, MT-CO3, COX6C, COX5B, COX6A1, UNG, COX4I1, COX7A2, ATP1B2, COX6B1, UQCRB, COX5A, UQCRC1, UQCRFS1, LYRM7, TMEM220, CASD1, PTGES2, GPR34, CPQ -> Complex 12170.1
OR10H2, ANO5, ADCK2, KCNMB3, MARCHF4 -> Complex 12171.1
PLXNB1, HYAL3, FHIT, ISG20 -> Complex 12172.1
CD300LB, RAD51B, XRCC2, RAD51D -> Complex 12173.1
TNFRSF11B, SCRN1 -> Complex 12174.1
OR6B1, OR10A4, KIAA1549 -> Complex 12175.1
P13236, CCL14, AMZ2, KCNV2 -> Complex 12176.1
TRAPPC13, O43423, TRAPPC3, TRAPPC6A, P0DI82, TRAPPC10, KANK4, RUFY4, TRAPPC11, TRAPPC6B, TRAPPC5, TRAPPC14, TRAPPC12, TRAPPC9, STMN4, TBC1D14, TRAPPC2L, TRAPPC4, TRAPPC8, TRAPPC1 -> Complex 12177.1
ZMAT2, ABHD10 -> Complex 12178.1
WDR4, ALG12 -> Complex 12179.1
MCM3, MCM4, MCM5, MCM7, MCM2, MCM6, GINS1, SPIN4, UBR7, SPIN2B, GINS4, GINS3, MCMBP, TIPIN, CLSPN, TIMELESS, GINS2 -> Complex 12180.1
MRAS, PKLR, SRD5A2 -> Complex 12181.1
ART1, CD226, TMEM128, OR52N5, ABHD8 -> Complex 12182.1
DIAPH2, ZNF821, S100A6, CTF1, CDCA7L -> Complex 12183.1
PLOD2, COL23A1 -> Complex 12184.1
PIK3CD, PIK3R2, PIK3R1, PIK3CA, PIK3CB, UBQLNL, PIK3R3, NYAP2, IRS2 -> Complex 12185.1
GYG2, PRKAB2, GABARAP, STBD1, EPM2A, PPP1R3D, PYGL, PYGB, PYGM, GYS1, AGL, PPP1CC, GYG1, GYS2, GBE1, PPP1R3F, PPP1R3B, NANOS1, CSRNP3, GABARAPL1, PPP1R3C, ATG4B, SNCAIP -> Complex 12186.1
NEIL2, PSG11 -> Complex 12187.1
USP38, GDA -> Complex 12188.1
ATE1, GAST, GPA33, REG4 -> Complex 12189.1
TRIM24, ZNF253, ZNF528, ZNF324B -> Complex 12190.1
SYNM, IQCC, CCHCR1 -> Complex 12191.1
ERN1, SLC6A1, GRIN1, PON3, HGSNAT, POFUT3, TMEM158, ASIC4, GABRQ -> Complex 12192.1
LRP3, ZNF628 -> Complex 12193.1
UBA52, SAMD1, CDC6, SIX4 -> Complex 12194.1
ELAPOR1, DCUN1D5 -> Complex 12195.1
CYP2C8, CYP2C9, CYP2C18, CYP2C19, CDK16, SLC75A1, AACS -> Complex 12196.1
MPC2, MPC1 -> Complex 12197.1
GGPS1, TUSC1, CIMAP1C, ZNF625, CCL26 -> Complex 12198.1
EMC8, EMC2, EMC4, EMC10, NADSYN1, EMC6, EMC7, EMC3, EMC9 -> Complex 12199.1
